A compound

Properties:
  Formula: C15H24
  Exact mass: 204.1878
  Mol weight: 204.35

Reactions:
  trans,trans-Farnesyl diphosphate <=> this compound + Diphosphate (R07648, EC 4.2.3.75)

Pathways:
  Sesquiterpenoid and triterpenoid biosynthesis (map00909)

Classification:
  Lipids > PR  Prenol lipids > PR01 Isoprenoids > PR0103 C15 isoprenoids (sesquiterpenes) > PR010309 Germacrane sesquiterpenoids
  Phytochemical compounds > Terpenoids > Sesquiterpenoids (C15) > Germacrenes
  Secondary metabolites in pathway maps [br08011.html] > Biosynthetic pathways and modules of secondary metabolites

This compound is (-)-Germacrene D.
KEGG compound C16142

Cross-references:
  PubChem: 47205452
  ChEBI: 49044
  KNApSAcK: C00011720
  J-GLOBAL: J17.213H
